Organism: Bacillus subtilis 168
Source: SubtiWiki functional category

Genes and their functions:
- hisA (BSU_34880): biosynthesis of histidine
   product: phosphoribosylformimino-5-aminoimidazole carboxamide ribotide isomerase, homologue to HisF
   EC: 5.3.1.16
   reaction: 1-(5-phospho-β-D-ribosyl)-5-[(5-phospho-β-D-ribosylamino)methylideneamino]imidazole-4-carboxamide => 5-[(5-phospho-1-deoxy-D-ribulos-1-ylimino)methylamino]-1-(5-phospho-β-D-ribosyl)imidazole-4-carboxamide (according to UniProt)
   localization: cytoplasm (according to Swiss-Prot)
- hisB (BSU_34900): biosynthesis of histidine
   product: imidazoleglycerol-phosphate dehydratase
   EC: 4.2.1.19
   reaction: D-erythro-1-(imidazol-4-yl)glycerol 3-phosphate => 3-(imidazol-4-yl)-2-oxopropyl phosphate + H2O (according to UniProt)
   localization: cytoplasm (according to Swiss-Prot)
- hisC (BSU_22620): biosynthesis of histidine and of aromatic amino acids
   product: histidinol-phosphate aminotransferase / tyrosine and phenylalanine aminotransferase
   EC: 2.6.1.9
   reaction: 2-oxoglutarate + L-histidinol phosphate => 3-(imidazol-4-yl)-2-oxopropyl phosphate + L-glutamate (according to UniProt)
   cofactors: PLP (according to UniProt)
- hisD (BSU_34910): biosynthesis of histidine
   product: histidinol dehydrogenase
   EC: 1.1.1.23
   reaction: H2O + L-histidinol + 2 NAD+ => 3 H+ + L-histidine + 2 NADH (according to UniProt)
- hisF (BSU_34870): biosynthesis of histidine
   product: imidazole glycerol phosphate synthase (synthase subunit)
   reaction: 5-[(5-phospho-1-deoxy-D-ribulos-1-ylimino)methylamino]-1-(5-phospho--D-ribosyl)imidazole-4-carboxamide + L-glutamine => 5-amino-1-(5-phospho--D-ribosyl)imidazole-4-carboxamide + D-erythro-1-(imidazol-4-yl)glycerol 3-phosphate + H+ + L-glutamate (according to UniProt)
   localization: cytoplasm (according to Swiss-Prot)
- hisG (BSU_34920): biosynthesis of histidine
   product: ATP phosphoribosyltransferase
   EC: 2.4.2.17
   reaction: PRPP + ATP => phosphoribosyl-ATP + diphosphate (according to UniProt)
   localization: cytoplasm (according to Swiss-Prot)
- hisH (BSU_34890): biosynthesis of histidine
   product: imidazole glycerol phosphate synthase (glutaminase subunit)
   reaction: 5-[(5-phospho-1-deoxy-D-ribulos-1-ylimino)methylamino]-1-(5-phospho-β-D-ribosyl)imidazole-4-carboxamide + L-glutamine => 5-amino-1-(5-phospho-β-D-ribosyl)imidazole-4-carboxamide + D-erythro-1-(imidazol-4-yl)glycerol 3-phosphate + H+ + L-glutamate (according to UniProt); H2O + L-glutamine => L-glutamate + NH4+ (according to UniProt)
   localization: cytoplasm (according to Swiss-Prot)
- hisI (BSU_34860): biosynthesis of histidine
   product: phosphoribosyl-AMP cyclohydrolase /phosphoribosyl-ATP pyrophosphohydrolase
   EC: 3.5.4.19
   reaction: 1-(5-phospho-β-D-ribosyl)-ATP + H2O => 1-(5-phospho-β-D-ribosyl)-5'-AMP + diphosphate + H+ (according to UniProt); 1-(5-phospho-β-D-ribosyl)-5'-AMP + H2O => 1-(5-phospho-β-D-ribosyl)-5-[(5-phospho-β-D-ribosylamino)methylideneamino]imidazole-4-carboxamide (according to UniProt)
   localization: cytoplasm (according to Swiss-Prot)
- hisJ (BSU_29620): biosynthesis of histidine
   product: histidinol phosphate phosphatase
   EC: 3.1.3.15
   reaction: H2O + L-histidinol phosphate => L-histidinol + phosphate (according to UniProt)
- hutM (BSU_39390): histidine uptake
   product: histidine permease
   localization: cell membrane (according to UniProt)
- prs (BSU_00510): phosphoribosylpyrophosphate synthesis (biosynthesis of histidine)
   product: phosphoribosylpyrophosphate synthetase
   EC: 2.7.6.1
   reaction: ATP + D-ribose 5-phosphate => 5-phospho-α-D-ribose 1-diphosphate + AMP + H+ (according to UniProt)
   effectors: subject to feedback inhibition by two end products of purine biosynthesis, adenosine 5'-diphosphate (ADP) and guanosine 5'-diphosphate (GDP) [PMID 22083279]
   localization: cytoplasm (according to UniProt)
   essential: yes

The category is: Biosynthesis/ acquisition of histidine

Parent categories: Metabolism > Amino acid/ nitrogen metabolism > Biosynthesis/ acquisition of amino acids
